PD1 is transcriptionally regulated by LEF1 in mature T cells.
Source: Biofactoid, through Pathway Commons. Organism: Homo sapiens.
The pairs below are inferred automatically from reactions and complexes. Any citations are for those, not for the pair itself.

Network:
LEF1 controls expression of PDCD1.
TCF7 controls expression of LEF1 [PMID 12052822, 12582159, 17893322].

Genes (3): LEF1, PDCD1, TCF7